Paclitaxel
Organism: Homo sapiens

Receptors in cell-cell communication lists:
ABCC10 (ATP-binding cassette sub-family C member 10): listed by MetaLinksDB; metabolite inhibition; score 951; metabolite activation
EGFR (Epidermal growth factor receptor): listed by MetaLinksDB; metabolite activation; score 982
ERBB2 (Receptor tyrosine-protein kinase erbB-2): listed by MetaLinksDB; metabolite inhibition; score 948
ESR1 (Estrogen receptor): listed by MetaLinksDB; metabolite inhibition; score 911
NR1I2 (Nuclear receptor subfamily 1 group I member 2): listed by MetaLinksDB; metabolite binding; score 974; metabolite activation
SLC12A2 (Solute carrier family 12 member 2): listed by MetaLinksDB; metabolite activation; score 938
SLC9A1 (Sodium/hydrogen exchanger 1): listed by MetaLinksDB; metabolite inhibition; score 726